Biosynthetic pathway of anthocyanins
Network analysis of the metabolome and transcriptome reveals novel regulation of potato pigmentation. Kyoungwon Cho, et al. J Exp Bot. 2016 Mar;67(5):1519-1533. PMC4762390, F2

Biosynthetic pathway of anthocyanins. This pathway is constructed based on the KEGG pathway and literary references. Dk, dihydrokaempferol; Ka, kaempferol; Ap, apigenin; Pg, pelargonidin; Pt, petunidin; Pn, peonidin; Dp, delphinidin; Mv, malvidin; Rham, rhamnose; Hex, hexose; Coumaroyl, coumaric acid; Caffeoyl, caffeic acid; Feruoyl, ferulic acid; A, Atlanic potato; H, Hongyoung potato; J, Jayoung potato. Each colored cell represents the normalized intensity of each compound ion according to the color scale (six biological replicates×three cultivars, n=18). Box-and-whisker plots are shown for changes of phenylprophanoids, polyamine conjugates, flavone glycosides, flavonol glycosides, dihydroflavonol glycosides, and anthocyanins in each potato cultivar. Maximum and minimum values of a metabolite among six biological replicates are represented at the upper and lower ends of the whisker, respectively, and their 75th and 25th percentiles are represented at upper and lower ends of the box, respectively.
